UMP biosynthesis via de novo pathway in Nitrobacter hamburgensis (strain DSM 10229 / NCIMB 13809 / X14)

Class: Pyrimidine metabolism

Sub-pathway: (S)-dihydroorotate from bicarbonate
Step 2 of 3: Aspartate carbamoyltransferase catalytic subunit, gene pyrB (Nham_2282), UniProt Q1QL23, EC 2.1.3.2
  carbamoyl phosphate + L-aspartate = N-carbamoyl-L-aspartate + phosphate + H(+) [RHEA:20013]
  Evidence for the pathway: by sequence model

Sub-pathway: UMP from orotate
Step 2 of 2: Orotidine 5'-phosphate decarboxylase, gene pyrF (Nham_1688), UniProt Q1QMP2, EC 4.1.1.23
  orotidine 5'-phosphate + H(+) = UMP + CO2 [RHEA:11596]
  Evidence for the pathway: by sequence model
